An enzyme

Reaction
  (1) 5,6alpha-epoxy-5alpha-cholestan-3beta-ol + H2O = 5alpha-cholestane-3beta,5alpha,6beta-triol
  (2) 5,6beta-epoxy-5beta-cholestan-3beta-ol + H2O = 5alpha-cholestane-3beta,5alpha,6beta-triol

Reactions in KEGG
  Cholesterol-5alpha,6alpha-epoxide + H2O <=> 3beta,5alpha,6beta-Cholestanetriol (R07597)
  Cholesterol-5beta,6beta-epoxide + H2O <=> 3beta,5alpha,6beta-Cholestanetriol (R04792)

Substrates
  5,6alpha-epoxy-5alpha-cholestan-3beta-ol; H2O; 5,6beta-epoxy-5beta-cholestan-3beta-ol

Products
  5alpha-cholestane-3beta,5alpha,6beta-triol

The enzyme described above: cholesterol-5,6-oxide hydrolase
EC 3.3.2.11
Class: Hydrolases > Acting on ether bonds > Ether hydrolases
Systematic name: 5,6alpha-epoxy-5alpha-cholestan-3beta-ol hydrolase
Also called: cholesterol-epoxide hydrolase; ChEH

Comment
  The activity has been attributed to the microsomal antiestrogen binding site, a complex formed by EC 5.3.3.5, cholestenol Delta-isomerase, and EC 1.3.1.21, 7-dehydrocholesterol reductase [6]. Both 5,6alpha-epoxy-5alpha-cholestan-3beta-ol and 5,6beta-epoxy-5beta-cholestan-3beta-ol are substrates [3]. The product is a competitive inhibitor of the reaction. In vertebrates, five epoxide-hydrolase enzymes have been identified to date: EC 3.3.2.6 (leukotriene-A4 hydrolase), EC 3.3.2.7 (hepoxilin-epoxide hydrolase), EC 3.3.2.9 (microsomal epoxide hydrolase), EC 3.3.2.10 (soluble epoxide hydrolase) and EC 3.3.2.11 (cholesterol-5,6-oxide hydrolase) [3].

History
  EC 3.3.2.11 created 2006, modified 2024

References
  Levin W et al. Distinct rat hepatic microsomal epoxide hydrolases catalyze the hydration of cholesterol 5,6 alpha-oxide and certain xenobiotic alkene and arene oxides. Arch Biochem Biophys 220:485-94 (1983) PMID:6401984
  Oesch F et al. Existence of multiple forms of microsomal epoxide hydrolases with radically different substrate specificities. Carcinogenesis 5:7-9 (1984) PMID:6690087
  Sevanian A and McLeod LL. Catalytic properties and inhibition of hepatic cholesterol-epoxide hydrolase. J Biol Chem 261:54-9 (1986) PMID:3941086
  Fretland AJ and Omiecinski CJ. Epoxide hydrolases: biochemistry and molecular biology. Chem Biol Interact 129:41-59 (2000) PMID:11154734
  Newman JW et al. Epoxide hydrolases: their roles and interactions with lipid metabolism. Prog Lipid Res 44:1-51 (2005) PMID:15748653
  de Medina P et al. Identification and pharmacological characterization of cholesterol-5,6-epoxide hydrolase as a target for tamoxifen and AEBS ligands. Proc Natl Acad Sci U S A 107:13520-5 (2010) PMID:20615952
